Curated chemical-gene interactions, Comparative Toxicogenomics Database (part 10 of 31)
Organism: Homo sapiens

- [INS protein co-treated with Dexamethasone co-treated with 1-Methyl-3-isobutylxanthine co-treated with the compound co-treated with bisphenol S] results in increased expression of FADS3 mRNA (PMID 28628672)
- [INS protein co-treated with Dexamethasone co-treated with 1-Methyl-3-isobutylxanthine co-treated with the compound co-treated with bisphenol A] results in decreased expression of FAH mRNA (PMID 28628672)
- [INS protein co-treated with Dexamethasone co-treated with 1-Methyl-3-isobutylxanthine co-treated with the compound co-treated with bisphenol F] results in increased expression of FAM114A2 mRNA (PMID 28628672)
- [INS protein co-treated with Dexamethasone co-treated with 1-Methyl-3-isobutylxanthine co-treated with the compound co-treated with bisphenol A] results in decreased expression of FAM120A mRNA (PMID 28628672)
- [INS protein co-treated with Dexamethasone co-treated with 1-Methyl-3-isobutylxanthine co-treated with the compound co-treated with bisphenol F] results in decreased expression of FAM120A mRNA (PMID 28628672)
- [INS protein co-treated with Dexamethasone co-treated with 1-Methyl-3-isobutylxanthine co-treated with the compound co-treated with bisphenol S] results in decreased expression of FAM120A mRNA (PMID 28628672)
- [INS protein co-treated with Dexamethasone co-treated with 1-Methyl-3-isobutylxanthine co-treated with the compound co-treated with bisphenol F] results in decreased expression of FAM120B mRNA (PMID 28628672)
- [INS protein co-treated with Dexamethasone co-treated with 1-Methyl-3-isobutylxanthine co-treated with the compound co-treated with bisphenol S] results in decreased expression of FAM120B mRNA (PMID 28628672)
- [INS protein co-treated with Dexamethasone co-treated with 1-Methyl-3-isobutylxanthine co-treated with the compound co-treated with bisphenol S] results in decreased expression of FAM133B mRNA (PMID 28628672)
- [INS protein co-treated with Dexamethasone co-treated with 1-Methyl-3-isobutylxanthine co-treated with the compound co-treated with bisphenol F] results in decreased expression of FAM156A mRNA (PMID 28628672)
- [INS protein co-treated with Dexamethasone co-treated with 1-Methyl-3-isobutylxanthine co-treated with the compound co-treated with bisphenol F] results in decreased expression of FAM162A mRNA (PMID 28628672)
- [INS protein co-treated with Dexamethasone co-treated with 1-Methyl-3-isobutylxanthine co-treated with the compound co-treated with bisphenol S] results in increased expression of FAM162A mRNA (PMID 28628672)
- [INS protein co-treated with Dexamethasone co-treated with 1-Methyl-3-isobutylxanthine co-treated with the compound co-treated with bisphenol S] results in increased expression of FAM171A1 mRNA (PMID 28628672)
- [INS protein co-treated with Dexamethasone co-treated with 1-Methyl-3-isobutylxanthine co-treated with the compound co-treated with bisphenol F] results in increased expression of FAM171B mRNA (PMID 28628672)
- [INS protein co-treated with Dexamethasone co-treated with 1-Methyl-3-isobutylxanthine co-treated with the compound co-treated with bisphenol A] results in increased expression of FAM199X mRNA (PMID 28628672)
- [INS protein co-treated with Dexamethasone co-treated with 1-Methyl-3-isobutylxanthine co-treated with the compound co-treated with bisphenol F] results in increased expression of FAM199X mRNA (PMID 28628672)
- [INS protein co-treated with Dexamethasone co-treated with 1-Methyl-3-isobutylxanthine co-treated with the compound co-treated with bisphenol F] results in decreased expression of FAM20C mRNA (PMID 28628672)
- [INS protein co-treated with Dexamethasone co-treated with 1-Methyl-3-isobutylxanthine co-treated with the compound co-treated with bisphenol A] results in increased expression of FAM210B mRNA (PMID 28628672)
- [INS protein co-treated with Dexamethasone co-treated with 1-Methyl-3-isobutylxanthine co-treated with the compound co-treated with bisphenol F] results in decreased expression of FAM219B mRNA (PMID 28628672)
- [INS protein co-treated with Dexamethasone co-treated with 1-Methyl-3-isobutylxanthine co-treated with the compound co-treated with bisphenol F] results in increased expression of FAM222A mRNA (PMID 28628672)
- [INS protein co-treated with Dexamethasone co-treated with 1-Methyl-3-isobutylxanthine co-treated with the compound co-treated with bisphenol F] results in increased expression of FAM234B mRNA (PMID 28628672)
- [INS protein co-treated with Dexamethasone co-treated with 1-Methyl-3-isobutylxanthine co-treated with the compound co-treated with bisphenol A] results in increased expression of FAM241A mRNA (PMID 28628672)
- [INS protein co-treated with Dexamethasone co-treated with 1-Methyl-3-isobutylxanthine co-treated with the compound co-treated with bisphenol F] results in increased expression of FAM241A mRNA (PMID 28628672)
- [INS protein co-treated with Dexamethasone co-treated with 1-Methyl-3-isobutylxanthine co-treated with the compound co-treated with bisphenol F] results in decreased expression of FAM32A mRNA (PMID 28628672)
- [INS protein co-treated with Dexamethasone co-treated with 1-Methyl-3-isobutylxanthine co-treated with the compound co-treated with bisphenol A] results in increased expression of FAM50B mRNA (PMID 28628672)
- [INS protein co-treated with Dexamethasone co-treated with 1-Methyl-3-isobutylxanthine co-treated with the compound co-treated with bisphenol S] results in increased expression of FAM76A mRNA (PMID 28628672)
- [INS protein co-treated with Dexamethasone co-treated with 1-Methyl-3-isobutylxanthine co-treated with the compound co-treated with bisphenol F] results in increased expression of FAM78A mRNA (PMID 28628672)
- [INS protein co-treated with Dexamethasone co-treated with 1-Methyl-3-isobutylxanthine co-treated with the compound co-treated with bisphenol A] results in increased expression of FAM83H mRNA (PMID 28628672)
- [INS protein co-treated with Dexamethasone co-treated with 1-Methyl-3-isobutylxanthine co-treated with the compound co-treated with bisphenol S] results in increased expression of FAM83H mRNA (PMID 28628672)
- [INS protein co-treated with Dexamethasone co-treated with 1-Methyl-3-isobutylxanthine co-treated with the compound co-treated with bisphenol S] results in decreased expression of FAM91A1 mRNA (PMID 28628672)
- [INS protein co-treated with Dexamethasone co-treated with 1-Methyl-3-isobutylxanthine co-treated with the compound co-treated with bisphenol F] results in increased expression of FAM98C mRNA (PMID 28628672)
- [INS protein co-treated with Dexamethasone co-treated with 1-Methyl-3-isobutylxanthine co-treated with the compound co-treated with bisphenol S] results in decreased expression of FAN1 mRNA (PMID 28628672)
- [INS protein co-treated with Dexamethasone co-treated with 1-Methyl-3-isobutylxanthine co-treated with the compound co-treated with bisphenol S] results in decreased expression of FANCI mRNA (PMID 28628672)
- [INS protein co-treated with Dexamethasone co-treated with 1-Methyl-3-isobutylxanthine co-treated with the compound co-treated with bisphenol A] results in decreased expression of FAP mRNA (PMID 28628672)
- [INS protein co-treated with Dexamethasone co-treated with 1-Methyl-3-isobutylxanthine co-treated with the compound co-treated with bisphenol S] results in increased expression of FAP mRNA (PMID 28628672)
- [INS protein co-treated with Dexamethasone co-treated with 1-Methyl-3-isobutylxanthine co-treated with the compound co-treated with bisphenol A] results in decreased expression of FAR2 mRNA (PMID 28628672)
- [INS protein co-treated with Dexamethasone co-treated with 1-Methyl-3-isobutylxanthine co-treated with the compound co-treated with bisphenol F] results in decreased expression of FARSA mRNA (PMID 28628672)
- [INS protein co-treated with Dexamethasone co-treated with 1-Methyl-3-isobutylxanthine co-treated with the compound co-treated with bisphenol A] results in decreased expression of FASTKD2 mRNA (PMID 28628672)
- [INS protein co-treated with Dexamethasone co-treated with 1-Methyl-3-isobutylxanthine co-treated with the compound co-treated with bisphenol A] results in decreased expression of FAT1 mRNA (PMID 28628672)
- [INS protein co-treated with Dexamethasone co-treated with 1-Methyl-3-isobutylxanthine co-treated with the compound co-treated with bisphenol F] results in decreased expression of FAT1 mRNA (PMID 28628672)
- [INS protein co-treated with Dexamethasone co-treated with 1-Methyl-3-isobutylxanthine co-treated with the compound co-treated with bisphenol A] results in increased expression of FAXDC2 mRNA (PMID 28628672)
- [INS protein co-treated with Dexamethasone co-treated with 1-Methyl-3-isobutylxanthine co-treated with the compound co-treated with bisphenol A] results in increased expression of FBLN1 mRNA (PMID 28628672)
- [INS protein co-treated with Dexamethasone co-treated with 1-Methyl-3-isobutylxanthine co-treated with the compound co-treated with bisphenol F] results in increased expression of FBLN1 mRNA (PMID 28628672)
- [INS protein co-treated with Dexamethasone co-treated with 1-Methyl-3-isobutylxanthine co-treated with the compound co-treated with bisphenol A] results in decreased expression of FBN2 mRNA (PMID 28628672)
- [INS protein co-treated with Dexamethasone co-treated with 1-Methyl-3-isobutylxanthine co-treated with the compound co-treated with bisphenol F] results in decreased expression of FBN2 mRNA (PMID 28628672)
- [INS protein co-treated with Dexamethasone co-treated with 1-Methyl-3-isobutylxanthine co-treated with the compound] results in increased expression of FBN2 mRNA (PMID 28628672)
- [INS protein co-treated with Dexamethasone co-treated with 1-Methyl-3-isobutylxanthine co-treated with the compound co-treated with bisphenol A] results in increased expression of FBXL14 mRNA (PMID 28628672)
- [INS protein co-treated with Dexamethasone co-treated with 1-Methyl-3-isobutylxanthine co-treated with the compound co-treated with bisphenol S] results in decreased expression of FBXL15 mRNA (PMID 28628672)
- [INS protein co-treated with Dexamethasone co-treated with 1-Methyl-3-isobutylxanthine co-treated with the compound co-treated with bisphenol A] results in increased expression of FBXL3 mRNA (PMID 28628672)
- [INS protein co-treated with Dexamethasone co-treated with 1-Methyl-3-isobutylxanthine co-treated with the compound co-treated with bisphenol A] results in increased expression of FBXL7 mRNA (PMID 28628672)
- [INS protein co-treated with Dexamethasone co-treated with 1-Methyl-3-isobutylxanthine co-treated with the compound co-treated with bisphenol A] results in increased expression of FBXO3 mRNA (PMID 28628672)
- [INS protein co-treated with Dexamethasone co-treated with 1-Methyl-3-isobutylxanthine co-treated with the compound co-treated with bisphenol A] results in increased expression of FBXO4 mRNA (PMID 28628672)
- [INS protein co-treated with Dexamethasone co-treated with 1-Methyl-3-isobutylxanthine co-treated with the compound co-treated with bisphenol A] results in decreased expression of FBXO41 mRNA (PMID 28628672)
- [INS protein co-treated with Dexamethasone co-treated with 1-Methyl-3-isobutylxanthine co-treated with the compound co-treated with bisphenol F] results in increased expression of FBXO46 mRNA (PMID 28628672)
- [INS protein co-treated with Dexamethasone co-treated with 1-Methyl-3-isobutylxanthine co-treated with the compound co-treated with bisphenol A] results in increased expression of FBXO8 mRNA (PMID 28628672)
- [INS protein co-treated with Dexamethasone co-treated with 1-Methyl-3-isobutylxanthine co-treated with the compound co-treated with bisphenol A] results in increased expression of FBXW5 mRNA (PMID 28628672)
- [INS protein co-treated with Dexamethasone co-treated with 1-Methyl-3-isobutylxanthine co-treated with the compound co-treated with bisphenol F] results in increased expression of FBXW5 mRNA (PMID 28628672)
- [INS protein co-treated with Dexamethasone co-treated with 1-Methyl-3-isobutylxanthine co-treated with the compound co-treated with bisphenol F] results in decreased expression of FCGBP mRNA (PMID 28628672)
- [INS protein co-treated with Dexamethasone co-treated with 1-Methyl-3-isobutylxanthine co-treated with the compound co-treated with bisphenol S] results in decreased expression of FCGBP mRNA (PMID 28628672)
- [INS protein co-treated with Dexamethasone co-treated with 1-Methyl-3-isobutylxanthine co-treated with the compound co-treated with bisphenol A] results in increased expression of FCGRT mRNA (PMID 28628672)
- [INS protein co-treated with Dexamethasone co-treated with 1-Methyl-3-isobutylxanthine co-treated with the compound co-treated with bisphenol F] results in increased expression of FCGRT mRNA (PMID 28628672)
- [INS protein co-treated with Dexamethasone co-treated with 1-Methyl-3-isobutylxanthine co-treated with the compound co-treated with bisphenol F] results in increased expression of FCHO2 mRNA (PMID 28628672)
- [INS protein co-treated with Dexamethasone co-treated with 1-Methyl-3-isobutylxanthine co-treated with the compound co-treated with bisphenol F] results in decreased expression of FDPSP2 mRNA (PMID 28628672)
- [INS protein co-treated with Dexamethasone co-treated with 1-Methyl-3-isobutylxanthine co-treated with the compound co-treated with bisphenol F] results in increased expression of FEM1A mRNA (PMID 28628672)
- [INS protein co-treated with Dexamethasone co-treated with 1-Methyl-3-isobutylxanthine co-treated with the compound co-treated with bisphenol S] results in increased expression of FEM1A mRNA (PMID 28628672)
- [INS protein co-treated with Dexamethasone co-treated with 1-Methyl-3-isobutylxanthine co-treated with the compound co-treated with bisphenol A] results in decreased expression of FER1L4 mRNA (PMID 28628672)
- [INS protein co-treated with Dexamethasone co-treated with 1-Methyl-3-isobutylxanthine co-treated with the compound co-treated with bisphenol F] results in decreased expression of FERMT1 mRNA (PMID 28628672)
- [INS protein co-treated with Dexamethasone co-treated with 1-Methyl-3-isobutylxanthine co-treated with the compound co-treated with bisphenol A] results in increased expression of FES mRNA (PMID 28628672)
- [INS protein co-treated with Dexamethasone co-treated with 1-Methyl-3-isobutylxanthine co-treated with the compound co-treated with bisphenol S] results in decreased expression of FGD4 mRNA (PMID 28628672)
- [INS protein co-treated with Dexamethasone co-treated with 1-Methyl-3-isobutylxanthine co-treated with the compound co-treated with bisphenol F] results in increased expression of FGF4 mRNA (PMID 28628672)
- [INS protein co-treated with Dexamethasone co-treated with 1-Methyl-3-isobutylxanthine co-treated with the compound co-treated with bisphenol S] results in decreased expression of FGFR1 mRNA (PMID 28628672)
- [INS protein co-treated with Dexamethasone co-treated with 1-Methyl-3-isobutylxanthine co-treated with the compound co-treated with bisphenol A] results in increased expression of FGFR3 mRNA (PMID 28628672)
- [INS protein co-treated with Dexamethasone co-treated with 1-Methyl-3-isobutylxanthine co-treated with the compound co-treated with bisphenol S] results in increased expression of FGFR3 mRNA (PMID 28628672)
- [INS protein co-treated with Dexamethasone co-treated with 1-Methyl-3-isobutylxanthine co-treated with the compound co-treated with bisphenol F] results in decreased expression of FGFRL1 mRNA (PMID 28628672)
- [INS protein co-treated with Dexamethasone co-treated with 1-Methyl-3-isobutylxanthine co-treated with the compound co-treated with bisphenol A] results in decreased expression of FGR mRNA (PMID 28628672)
- [INS protein co-treated with Dexamethasone co-treated with 1-Methyl-3-isobutylxanthine co-treated with the compound co-treated with bisphenol F] results in decreased expression of FH mRNA (PMID 28628672)
- [INS protein co-treated with Dexamethasone co-treated with 1-Methyl-3-isobutylxanthine co-treated with the compound co-treated with bisphenol A] results in decreased expression of FHIP1B mRNA (PMID 28628672)
- [INS protein co-treated with Dexamethasone co-treated with 1-Methyl-3-isobutylxanthine co-treated with the compound co-treated with bisphenol A] results in decreased expression of FHOD1 mRNA (PMID 28628672)
- [INS protein co-treated with Dexamethasone co-treated with 1-Methyl-3-isobutylxanthine co-treated with the compound co-treated with bisphenol S] results in decreased expression of FITM2 mRNA (PMID 28628672)
- [INS protein co-treated with Dexamethasone co-treated with 1-Methyl-3-isobutylxanthine co-treated with the compound co-treated with bisphenol A] results in decreased expression of FJX1 mRNA (PMID 28628672)
- [INS protein co-treated with Dexamethasone co-treated with 1-Methyl-3-isobutylxanthine co-treated with the compound co-treated with bisphenol F] results in decreased expression of FJX1 mRNA (PMID 28628672)
- [INS protein co-treated with Dexamethasone co-treated with 1-Methyl-3-isobutylxanthine co-treated with the compound co-treated with bisphenol S] results in decreased expression of FJX1 mRNA (PMID 28628672)
- [INS protein co-treated with Dexamethasone co-treated with 1-Methyl-3-isobutylxanthine co-treated with the compound co-treated with bisphenol F] results in increased expression of FKBP15 mRNA (PMID 28628672)
- [INS protein co-treated with Dexamethasone co-treated with 1-Methyl-3-isobutylxanthine co-treated with the compound co-treated with bisphenol A] results in decreased expression of FKBP1A mRNA (PMID 28628672)
- [INS protein co-treated with Dexamethasone co-treated with 1-Methyl-3-isobutylxanthine co-treated with the compound co-treated with bisphenol A] results in increased expression of FKBP1B mRNA (PMID 28628672)
- [INS protein co-treated with Dexamethasone co-treated with 1-Methyl-3-isobutylxanthine co-treated with the compound co-treated with bisphenol F] results in increased expression of FKBP1B mRNA (PMID 28628672)
- [INS protein co-treated with Dexamethasone co-treated with 1-Methyl-3-isobutylxanthine co-treated with the compound co-treated with bisphenol S] results in decreased expression of FKBP5 mRNA (PMID 28628672)
- [INS protein co-treated with Dexamethasone co-treated with 1-Methyl-3-isobutylxanthine co-treated with the compound] results in increased expression of FKBP5 mRNA (PMID 28628672)
- [INS protein co-treated with Dexamethasone co-treated with 1-Methyl-3-isobutylxanthine co-treated with the compound co-treated with bisphenol A] results in increased expression of FKBP7 mRNA (PMID 28628672)
- [INS protein co-treated with Dexamethasone co-treated with 1-Methyl-3-isobutylxanthine co-treated with the compound co-treated with bisphenol F] results in increased expression of FKBP7 mRNA (PMID 28628672)
- [INS protein co-treated with Dexamethasone co-treated with 1-Methyl-3-isobutylxanthine co-treated with the compound co-treated with bisphenol A] results in increased expression of FKBP9 mRNA (PMID 28628672)
- [INS protein co-treated with Dexamethasone co-treated with 1-Methyl-3-isobutylxanthine co-treated with the compound co-treated with bisphenol F] results in increased expression of FKBP9 mRNA (PMID 28628672)
- [INS protein co-treated with Dexamethasone co-treated with 1-Methyl-3-isobutylxanthine co-treated with the compound co-treated with bisphenol S] results in increased expression of FKBP9 mRNA (PMID 28628672)
- [INS protein co-treated with Dexamethasone co-treated with 1-Methyl-3-isobutylxanthine co-treated with the compound co-treated with bisphenol A] results in increased expression of FLI1 mRNA (PMID 28628672)
- [INS protein co-treated with Dexamethasone co-treated with 1-Methyl-3-isobutylxanthine co-treated with the compound co-treated with bisphenol A] results in decreased expression of FLNB mRNA (PMID 28628672)
- [INS protein co-treated with Dexamethasone co-treated with 1-Methyl-3-isobutylxanthine co-treated with the compound co-treated with bisphenol F] results in decreased expression of FLNB mRNA (PMID 28628672)
- [INS protein co-treated with Dexamethasone co-treated with 1-Methyl-3-isobutylxanthine co-treated with the compound co-treated with bisphenol S] results in decreased expression of FLNB mRNA (PMID 28628672)
- [INS protein co-treated with Dexamethasone co-treated with 1-Methyl-3-isobutylxanthine co-treated with the compound co-treated with bisphenol F] results in decreased expression of FLNC mRNA (PMID 28628672)
- [INS protein co-treated with Dexamethasone co-treated with 1-Methyl-3-isobutylxanthine co-treated with the compound co-treated with bisphenol A] results in decreased expression of FLOT2 mRNA (PMID 28628672)
- [INS protein co-treated with Dexamethasone co-treated with 1-Methyl-3-isobutylxanthine co-treated with the compound co-treated with bisphenol A] results in increased expression of FLRT2 mRNA (PMID 28628672)
- [INS protein co-treated with Dexamethasone co-treated with 1-Methyl-3-isobutylxanthine co-treated with the compound co-treated with bisphenol S] results in increased expression of FLRT2 mRNA (PMID 28628672)
- [INS protein co-treated with Dexamethasone co-treated with 1-Methyl-3-isobutylxanthine co-treated with the compound co-treated with bisphenol F] results in decreased expression of FMNL2 mRNA (PMID 28628672)
- [INS protein co-treated with Dexamethasone co-treated with 1-Methyl-3-isobutylxanthine co-treated with the compound co-treated with bisphenol F] results in decreased expression of FMO1 mRNA (PMID 28628672)
- [INS protein co-treated with Dexamethasone co-treated with 1-Methyl-3-isobutylxanthine co-treated with the compound co-treated with bisphenol A] results in increased expression of FMO3 mRNA (PMID 28628672)
- [INS protein co-treated with Dexamethasone co-treated with 1-Methyl-3-isobutylxanthine co-treated with the compound] results in increased expression of FMO3 mRNA (PMID 28628672)
- [INS protein co-treated with Dexamethasone co-treated with 1-Methyl-3-isobutylxanthine co-treated with the compound co-treated with bisphenol A] results in increased expression of FMO4 mRNA (PMID 28628672)
- [INS protein co-treated with Dexamethasone co-treated with 1-Methyl-3-isobutylxanthine co-treated with the compound co-treated with bisphenol S] results in increased expression of FMO4 mRNA (PMID 28628672)
- [INS protein co-treated with Dexamethasone co-treated with 1-Methyl-3-isobutylxanthine co-treated with the compound co-treated with bisphenol A] results in increased expression of FMOD mRNA (PMID 28628672)
- [INS protein co-treated with Dexamethasone co-treated with 1-Methyl-3-isobutylxanthine co-treated with the compound co-treated with bisphenol F] results in increased expression of FMOD mRNA (PMID 28628672)
- the compound inhibits the reaction [Glucose results in increased secretion of FN1 protein] (PMID 16320596)
- the compound inhibits the reaction [Lipopolysaccharides results in increased secretion of FN1 protein] (PMID 16320596)
- [INS protein co-treated with Dexamethasone co-treated with 1-Methyl-3-isobutylxanthine co-treated with the compound co-treated with bisphenol A] results in decreased expression of FNBP1 mRNA (PMID 28628672)
- [INS protein co-treated with Dexamethasone co-treated with 1-Methyl-3-isobutylxanthine co-treated with the compound co-treated with bisphenol S] results in decreased expression of FNBP1 mRNA (PMID 28628672)
- [INS protein co-treated with Dexamethasone co-treated with 1-Methyl-3-isobutylxanthine co-treated with the compound co-treated with bisphenol A] results in decreased expression of FNBP4 mRNA (PMID 28628672)
- [INS protein co-treated with Dexamethasone co-treated with 1-Methyl-3-isobutylxanthine co-treated with the compound co-treated with bisphenol A] results in increased expression of FNDC3B mRNA (PMID 28628672)
- [INS protein co-treated with Dexamethasone co-treated with 1-Methyl-3-isobutylxanthine co-treated with the compound co-treated with bisphenol A] results in decreased expression of FOSL1 mRNA (PMID 28628672)
- [INS protein co-treated with Dexamethasone co-treated with 1-Methyl-3-isobutylxanthine co-treated with the compound co-treated with bisphenol F] results in increased expression of FOSL2 mRNA (PMID 28628672)
- [INS protein co-treated with Dexamethasone co-treated with 1-Methyl-3-isobutylxanthine co-treated with the compound co-treated with bisphenol F] results in increased expression of FOXF2 mRNA (PMID 28628672)
- [INS protein co-treated with Dexamethasone co-treated with 1-Methyl-3-isobutylxanthine co-treated with the compound co-treated with bisphenol F] results in increased expression of FOXN2 mRNA (PMID 28628672)
- [INS protein co-treated with Dexamethasone co-treated with 1-Methyl-3-isobutylxanthine co-treated with the compound co-treated with bisphenol F] results in increased expression of FOXN3-AS1 mRNA (PMID 28628672)
- [INS protein co-treated with Dexamethasone co-treated with 1-Methyl-3-isobutylxanthine co-treated with the compound co-treated with bisphenol S] results in increased expression of FOXN3-AS1 mRNA (PMID 28628672)
- [INS protein co-treated with Dexamethasone co-treated with 1-Methyl-3-isobutylxanthine co-treated with the compound] results in increased expression of FOXO1 mRNA (PMID 28628672)
- [INS protein co-treated with Dexamethasone co-treated with 1-Methyl-3-isobutylxanthine co-treated with the compound co-treated with bisphenol A] results in increased expression of FOXP1 mRNA (PMID 28628672)
- [INS protein co-treated with Dexamethasone co-treated with 1-Methyl-3-isobutylxanthine co-treated with the compound co-treated with bisphenol F] results in increased expression of FOXP1 mRNA (PMID 28628672)
- [INS protein co-treated with Dexamethasone co-treated with 1-Methyl-3-isobutylxanthine co-treated with the compound co-treated with bisphenol A] results in decreased expression of FRMD4A mRNA (PMID 28628672)
- [INS protein co-treated with Dexamethasone co-treated with 1-Methyl-3-isobutylxanthine co-treated with the compound co-treated with bisphenol F] results in decreased expression of FRMD4A mRNA (PMID 28628672)
- [INS protein co-treated with Dexamethasone co-treated with 1-Methyl-3-isobutylxanthine co-treated with the compound co-treated with bisphenol S] results in decreased expression of FRMD4A mRNA (PMID 28628672)
- [INS protein co-treated with Dexamethasone co-treated with 1-Methyl-3-isobutylxanthine co-treated with the compound co-treated with bisphenol A] results in decreased expression of FRMPD4 mRNA (PMID 28628672)
- [INS protein co-treated with Dexamethasone co-treated with 1-Methyl-3-isobutylxanthine co-treated with the compound co-treated with bisphenol F] results in decreased expression of FRMPD4 mRNA (PMID 28628672)
- [INS protein co-treated with Dexamethasone co-treated with 1-Methyl-3-isobutylxanthine co-treated with the compound] results in increased expression of FRZB mRNA (PMID 28628672)
- [INS protein co-treated with Dexamethasone co-treated with 1-Methyl-3-isobutylxanthine co-treated with the compound co-treated with bisphenol A] results in increased expression of FST mRNA (PMID 28628672)
- [INS protein co-treated with Dexamethasone co-treated with 1-Methyl-3-isobutylxanthine co-treated with the compound co-treated with bisphenol F] results in increased expression of FST mRNA (PMID 28628672)
- [INS protein co-treated with Dexamethasone co-treated with 1-Methyl-3-isobutylxanthine co-treated with the compound co-treated with bisphenol A] results in increased expression of FSTL1 mRNA (PMID 28628672)
- [INS protein co-treated with Dexamethasone co-treated with 1-Methyl-3-isobutylxanthine co-treated with the compound co-treated with bisphenol A] results in increased expression of FTO mRNA (PMID 28628672)
- [INS protein co-treated with Dexamethasone co-treated with 1-Methyl-3-isobutylxanthine co-treated with the compound co-treated with bisphenol F] results in increased expression of FTO mRNA (PMID 28628672)
- [INS protein co-treated with Dexamethasone co-treated with 1-Methyl-3-isobutylxanthine co-treated with the compound co-treated with bisphenol S] results in decreased expression of FTSJ3 mRNA (PMID 28628672)
- [INS protein co-treated with Dexamethasone co-treated with 1-Methyl-3-isobutylxanthine co-treated with the compound co-treated with bisphenol S] results in increased expression of FUBP1 mRNA (PMID 28628672)
- [INS protein co-treated with Dexamethasone co-treated with 1-Methyl-3-isobutylxanthine co-treated with the compound co-treated with bisphenol A] results in increased expression of FUT8 mRNA (PMID 28628672)
- [INS protein co-treated with Dexamethasone co-treated with 1-Methyl-3-isobutylxanthine co-treated with the compound co-treated with bisphenol F] results in increased expression of FUT8 mRNA (PMID 28628672)
- [INS protein co-treated with Dexamethasone co-treated with 1-Methyl-3-isobutylxanthine co-treated with the compound co-treated with bisphenol S] results in increased expression of FUT8 mRNA (PMID 28628672)
- [INS protein co-treated with Dexamethasone co-treated with 1-Methyl-3-isobutylxanthine co-treated with the compound co-treated with bisphenol A] results in increased expression of FUT8-AS1 mRNA (PMID 28628672)
- [INS protein co-treated with Dexamethasone co-treated with 1-Methyl-3-isobutylxanthine co-treated with the compound co-treated with bisphenol A] results in increased expression of FUZ mRNA (PMID 28628672)
- [INS protein co-treated with Dexamethasone co-treated with 1-Methyl-3-isobutylxanthine co-treated with the compound co-treated with bisphenol F] results in increased expression of FUZ mRNA (PMID 28628672)
- [INS protein co-treated with Dexamethasone co-treated with 1-Methyl-3-isobutylxanthine co-treated with the compound co-treated with bisphenol F] results in increased expression of FXN mRNA (PMID 28628672)

Compound: Indomethacin (MeSH D007213)
